Gyk, glycerol kinase (Mus musculus)
===================================

Lipid-related gene in the LIPID MAPS Proteome Database (LMP000338). Gene ID 14933. UniProt Q64516, Q3TET2.

Synonyms: D930012N15Rik; GK
Map Location: X C-D X 39.32 cM
Catalytic Activity: ATP + glycerol = ADP + sn-glycerol 3- phosphate.
Function: Key enzyme in the regulation of glycerol uptake and metabolism. {ECO:0000250}.
Pathway: Polyol metabolism; glycerol degradation via glycerol kinase pathway; sn-glycerol 3-phosphate from glycerol: step 1/1.
Similarity: Belongs to the FGGY kinase family. {ECO:0000305}.
Subcellular Location: Mitochondrion outer membrane {ECO:0000250}; Peripheral membrane protein {ECO:0000250}; Cytoplasmic side {ECO:0000250}. Cytoplasm {ECO:0000250}. Note=Bound to the mitochondrial surface or cytoplasmic. {ECO:0000250}.
KEGG pathways: Glycerolipid metabolism; Metabolic pathways; PPAR signaling pathway
BioCyc pathways: glycerol degradation IV
Reactome pathways: Fatty acid, triacylglycerol, and ketone body metabolism; Metabolism; Metabolism of lipids and lipoproteins; Triglyceride Biosynthesis
GO function: ATP binding (IEA); glycerol kinase activity (IDA)
GO process: glucose homeostasis (IMP); glycerol-3-phosphate biosynthetic process (IEA); glycerol catabolic process (IEA); glycerol metabolic process (IMP); triglyceride metabolic process (IEA)
GO component: cytosol (IDA); extracellular vesicular exosome (IEA); mitochondrial outer membrane (IEA); mitochondrion (IDA); nucleus (IDA)
Domains: Carbohydrate kinase, FGGY, C-terminal; Carbohydrate kinase, FGGY, N-terminal; Carbohydrate kinase, FGGY, conserved site; Glycerol kinase